Relations of Homo sapiens NIM1K in HumanCyc, through Pathway Commons
The pairs below are inferred automatically from reactions and complexes. Any citations are for those, not for the pair itself.

NIM1K catalyses a step that follows the step catalysed by OGA [PMID 11788610].